# 3-methylcatechol 2,3-dioxygenase
KEGG ortholog K16270
Symbol: todE
EC: 1.13.11.-

Reactions catalysed
  2,3-Dihydroxytoluene + Oxygen <=> 2-Hydroxy-6-keto-2,4-heptadienoate (R04089)

Pathways
  Xylene degradation (map00622)
  Degradation of aromatic compounds (map01220)

References
  Zylstra GJ and Gibson DT. Toluene degradation by Pseudomonas putida F1. Nucleotide sequence of the todC1C2BADE genes and their expression in Escherichia coli. J Biol Chem 264:14940-6 (1989) PMID:2670929
